6 beta-hydroxynaltrexone
organism not stated, Comparative Toxicogenomics Database, MeSH C010410

Interactions in context:
- 6 beta-hydroxynaltrexone binds to and results in decreased activity of OPRM1 protein (PMID 11413242)
